adenylate kinase (Adenylate kinase, adk, UniProt A6V1A1)

Organism: Pseudomonas paraeruginosa PA7
EC: 2.7.4.3

Function
Catalyzes the reversible transfer of the terminal phosphate group between ATP and AMP. Plays an important role in cellular energy homeostasis and in adenine nucleotide metabolism.

Reactions catalysed
Adenosine monophosphate => Adenosine triphosphate + Adenosine diphosphate